ITGA10+ITGB1
Organism: Homo sapiens

Ligands in cell-cell communication lists:
COL2A1 (Collagen alpha-1(II) chain): listed by CellChatDB (via LIANA), CellChatDB v2, CellPhoneDB (via LIANA), Cellinker (via LIANA), ICELLNET (via LIANA), LIANA consensus, OmniPath ligrecextra; COLLAGEN signalling; ecm-receptor; KEGG: hsa04512; stimulation; PMID 9685391, 16988024, 26857815, 25169886, 15147720, 21421911
COL1A1 (Collagen alpha-1(I) chain): listed by CellChatDB (via LIANA), CellChatDB v2, CellPhoneDB (via LIANA), ICELLNET (via LIANA), LIANA consensus, OmniPath ligrecextra; COLLAGEN signalling; ecm-receptor; KEGG: hsa04512; PMID 15147720, 21421911, 16988024, 26857815
COL1A2 (Collagen alpha-2(I) chain): listed by CellChatDB (via LIANA), CellChatDB v2, CellPhoneDB (via LIANA), ICELLNET (via LIANA), LIANA consensus, OmniPath ligrecextra; COLLAGEN signalling; ecm-receptor; KEGG: hsa04512; PMID 15147720, 21421911, 16988024, 26857815
COL4A1 (Collagen alpha-1(IV) chain): listed by CellChatDB (via LIANA), CellChatDB v2, CellPhoneDB (via LIANA), ICELLNET (via LIANA), LIANA consensus, OmniPath ligrecextra; COLLAGEN signalling; ecm-receptor; KEGG: hsa04512; PMID 15147720, 21421911, 16988024, 26857815
COL4A2 (Collagen alpha-2(IV) chain): listed by CellChatDB (via LIANA), CellChatDB v2, CellPhoneDB (via LIANA), ICELLNET (via LIANA), LIANA consensus, OmniPath ligrecextra; COLLAGEN signalling; ecm-receptor; KEGG: hsa04512; PMID 15147720, 21421911, 16988024, 26857815
COL4A3 (Collagen alpha-3(IV) chain): listed by CellChatDB (via LIANA), CellChatDB v2, CellPhoneDB (via LIANA), ICELLNET (via LIANA), LIANA consensus, OmniPath ligrecextra; COLLAGEN signalling; ecm-receptor; KEGG: hsa04512; PMID 15147720, 21421911, 16988024, 26857815
COL4A4 (Collagen alpha-4(IV) chain): listed by CellChatDB (via LIANA), CellChatDB v2, CellPhoneDB (via LIANA), ICELLNET (via LIANA), LIANA consensus, OmniPath ligrecextra; COLLAGEN signalling; ecm-receptor; KEGG: hsa04512; PMID 15147720, 21421911, 16988024, 26857815
COL4A5 (Collagen alpha-5(IV) chain): listed by CellChatDB (via LIANA), CellChatDB v2, CellPhoneDB (via LIANA), ICELLNET (via LIANA), LIANA consensus, OmniPath ligrecextra; COLLAGEN signalling; ecm-receptor; KEGG: hsa04512; PMID 15147720, 21421911, 16988024, 26857815
COL4A6 (Collagen alpha-6(IV) chain): listed by CellChatDB (via LIANA), CellChatDB v2, CellPhoneDB (via LIANA), ICELLNET (via LIANA), LIANA consensus, OmniPath ligrecextra; COLLAGEN signalling; ecm-receptor; KEGG: hsa04512; PMID 15147720, 21421911, 16988024, 26857815
COL6A1 (Collagen alpha-1(VI) chain): listed by CellChatDB (via LIANA), CellChatDB v2, CellPhoneDB (via LIANA), ICELLNET (via LIANA), LIANA consensus, OmniPath ligrecextra; COLLAGEN signalling; ecm-receptor; KEGG: hsa04512; PMID 15147720, 21421911, 16988024, 26857815
COL6A2 (Collagen alpha-2(VI) chain): listed by CellChatDB (via LIANA), CellChatDB v2, CellPhoneDB (via LIANA), ICELLNET (via LIANA), LIANA consensus, OmniPath ligrecextra; COLLAGEN signalling; ecm-receptor; KEGG: hsa04512; PMID 15147720, 21421911, 16988024, 26857815
COL6A3 (Collagen alpha-3(VI) chain): listed by CellChatDB (via LIANA), CellChatDB v2, CellPhoneDB (via LIANA), ICELLNET (via LIANA), LIANA consensus, OmniPath ligrecextra; COLLAGEN signalling; ecm-receptor; KEGG: hsa04512; PMID 15147720, 21421911, 16988024, 26857815
COL6A5 (Collagen alpha-5(VI) chain): listed by CellChatDB (via LIANA), CellChatDB v2, CellPhoneDB (via LIANA), ICELLNET (via LIANA), LIANA consensus, OmniPath ligrecextra; COLLAGEN signalling; ecm-receptor; KEGG: hsa04512; PMID 15147720, 21421911, 16988024, 26857815
COL6A6 (Collagen alpha-6(VI) chain): listed by CellChatDB (via LIANA), CellChatDB v2, CellPhoneDB (via LIANA), ICELLNET (via LIANA), LIANA consensus, OmniPath ligrecextra; COLLAGEN signalling; ecm-receptor; KEGG: hsa04512; PMID 15147720, 21421911, 16988024, 26857815
COL9A1 (Collagen alpha-1(IX) chain): listed by CellChatDB (via LIANA), CellChatDB v2, CellPhoneDB (via LIANA), ICELLNET (via LIANA), LIANA consensus, OmniPath ligrecextra; COLLAGEN signalling; ecm-receptor; KEGG: hsa04512; PMID 15147720, 21421911, 16988024, 26857815
COL9A2 (Collagen alpha-2(IX) chain): listed by CellChatDB (via LIANA), CellChatDB v2, CellPhoneDB (via LIANA), ICELLNET (via LIANA), LIANA consensus, OmniPath ligrecextra; COLLAGEN signalling; ecm-receptor; KEGG: hsa04512; PMID 15147720, 21421911, 16988024, 26857815
COL9A3 (Collagen alpha-3(IX) chain): listed by CellChatDB (via LIANA), CellChatDB v2, CellPhoneDB (via LIANA), ICELLNET (via LIANA), LIANA consensus, OmniPath ligrecextra; COLLAGEN signalling; ecm-receptor; KEGG: hsa04512; PMID 15147720, 21421911, 16988024, 26857815
COL10A1 (Collagen alpha-1(X) chain): listed by CellPhoneDB (via LIANA), ICELLNET (via LIANA), LIANA consensus
COL11A1 (Collagen alpha-1(XI) chain): listed by CellPhoneDB (via LIANA), ICELLNET (via LIANA), LIANA consensus
COL11A2 (Collagen alpha-2(XI) chain): listed by CellPhoneDB (via LIANA), ICELLNET (via LIANA), LIANA consensus
COL12A1 (Collagen alpha-1(XII) chain): listed by CellPhoneDB (via LIANA), ICELLNET (via LIANA), LIANA consensus
COL13A1 (Collagen alpha-1(XIII) chain): listed by CellPhoneDB (via LIANA), ICELLNET (via LIANA), LIANA consensus
COL14A1 (Collagen alpha-1(XIV) chain): listed by CellPhoneDB (via LIANA), ICELLNET (via LIANA), LIANA consensus
COL15A1 (Collagen alpha-1(XV) chain): listed by CellPhoneDB (via LIANA), ICELLNET (via LIANA), LIANA consensus
COL16A1 (Collagen alpha-1(XVI) chain): listed by CellPhoneDB (via LIANA), ICELLNET (via LIANA), LIANA consensus
COL17A1 (Collagen alpha-1(XVII) chain): listed by CellPhoneDB (via LIANA), ICELLNET (via LIANA), LIANA consensus
COL18A1 (Collagen alpha-1(XVIII) chain): listed by CellPhoneDB (via LIANA), ICELLNET (via LIANA), LIANA consensus
COL19A1 (Collagen alpha-1(XIX) chain): listed by CellPhoneDB (via LIANA), ICELLNET (via LIANA), LIANA consensus
COL20A1 (Collagen alpha-1(XX) chain): listed by CellPhoneDB (via LIANA), ICELLNET (via LIANA), LIANA consensus
COL21A1 (Collagen alpha-1(XXI) chain): listed by CellPhoneDB (via LIANA), ICELLNET (via LIANA), LIANA consensus
COL22A1 (Collagen alpha-1(XXII) chain): listed by CellPhoneDB (via LIANA), ICELLNET (via LIANA), LIANA consensus
COL24A1 (Collagen alpha-1(XXIV) chain): listed by CellPhoneDB (via LIANA), ICELLNET (via LIANA), LIANA consensus
COL26A1 (Collagen alpha-1(XXVI) chain): listed by CellPhoneDB (via LIANA), ICELLNET (via LIANA), LIANA consensus
COL27A1 (Collagen alpha-1(XXVII) chain): listed by CellPhoneDB (via LIANA), ICELLNET (via LIANA), LIANA consensus
COL28A1 (Collagen alpha-1(XXVIII) chain): listed by CellPhoneDB (via LIANA), ICELLNET (via LIANA), LIANA consensus
COL3A1 (Collagen alpha-1(III) chain): listed by CellPhoneDB (via LIANA), ICELLNET (via LIANA), LIANA consensus
COL5A1 (Collagen alpha-1(V) chain): listed by CellPhoneDB (via LIANA), ICELLNET (via LIANA), LIANA consensus
COL5A2 (Collagen alpha-2(V) chain): listed by CellPhoneDB (via LIANA), ICELLNET (via LIANA), LIANA consensus
COL5A3 (Collagen alpha-3(V) chain): listed by CellPhoneDB (via LIANA), ICELLNET (via LIANA), LIANA consensus
COL7A1 (Collagen alpha-1(VII) chain): listed by CellPhoneDB (via LIANA), ICELLNET (via LIANA), LIANA consensus
COL8A1 (Collagen alpha-1(VIII) chain): listed by CellPhoneDB (via LIANA), ICELLNET (via LIANA), LIANA consensus
COL8A2 (Collagen alpha-2(VIII) chain): listed by CellPhoneDB (via LIANA), ICELLNET (via LIANA), LIANA consensus